# FabT regulon

Organism: Streptococcus mutans UA159
Source: RegPrecise 3
Regulator type: Transcription factor
Regulation mode: repressor
Size: 13 genes in 3 operons
Method: comparative genomics reconstruction; positions are relative to the first gene's start codon

Regulated operons:
Operon fabK-fabD-fabG-fabF-accB-fabZ-accC-accD-accA
  Sites: AGTTTGACATTCAAATC at -185 (score 5.4); AGTTTGACTGTCAAATT at -50 (score 6.1)
  fabK (SMU.1742c): Enoyl-[acyl-carrier-protein] reductase [FMN] (EC 1.3.1.9)
  fabD (SMU.1741): Malonyl CoA-acyl carrier protein transacylase (EC 2.3.1.39)
  fabG (SMU.1740): 3-oxoacyl-[acyl-carrier protein] reductase (EC 1.1.1.100)
  fabF (SMU.1739): 3-oxoacyl-[acyl-carrier-protein] synthase, KASII (EC 2.3.1.41)
  accB (SMU.1738): Biotin carboxyl carrier protein of acetyl-CoA carboxylase (EC 6.4.1.2)
  fabZ (SMU.1737): (3R)-hydroxymyristoyl-[acyl carrier protein] dehydratase (EC 4.2.1.-)
  accC (SMU.1736): Biotin carboxylase of acetyl-CoA carboxylase (EC 6.3.4.14)
  accD (SMU.1735): Acetyl-coenzyme A carboxyl transferase beta chain (EC 6.4.1.2)
  accA (SMU.1734): Acetyl-coenzyme A carboxyl transferase alpha chain (EC 6.4.1.2)
Operon fabM
  Site: ACTTTGATTTTCAAACT at -93 (score 5.7)
  fabM (SMU.1746c): enoyl-CoA hydratase
Operon fabT-fabH-acpP
  Site: ACTTTGATAGTCAAAGT at -42 (score 6)
  fabT (SMU.1745c): Fatty acid biosynthesis transcriptional regulator FabT, MarR family
  fabH (SMU.1744): 3-oxoacyl-[acyl-carrier-protein] synthase, KASIII (EC 2.3.1.41)
  acpP (SMU.1743): Acyl carrier protein

Biological process: Fatty acid biosynthesis
Effector: Long-chain acyl-ACP
Regulator family: MarR
Regulator locus tag: SMU.1745c
Regulog: FabT - Streptococcaceae
